MNXR177414: RXN-9102.c

Reaction: N-(beta-glucosyl)-(oxindol-3-yl)acetyl-aspartate + Glucosylated-Glucose-Acceptors = N-[beta-glucosyl-(1,4)-beta-glucosyl]-(oxindol-3-yl)acetyl-aspartate + a non glucosylated D-glucose acceptor
Not balanced or not checked.
Compounds:
- N-(beta-glucosyl)-(oxindol-3-yl)acetyl-aspartate (MNXM12552; metacycM:CPD-9602), C20H22N2O11, charge -2, SMILES O=C([O-])C[C@H](NC(=O)CC1C(=O)N([C@@H]2O[C@H](CO)[C@@H](O)[C@H](O)[C@H]2O)C2=C1C=CC=C2)C(=O)[O-]
- Glucosylated-Glucose-Acceptors (MNXM731054; seedM:cpd27171), C6H11O6*, charge 0, SMILES [*]OC1O[C@H](CO)[C@@H](O)[C@H](O)[C@H]1O
- N-[beta-glucosyl-(1,4)-beta-glucosyl]-(oxindol-3-yl)acetyl-aspartate (MNXM20154; metacycM:CPD-9603), C26H32N2O16, charge -2, SMILES O=C([O-])C[C@H](NC(=O)CC1C(=O)N([C@@H]2O[C@H](CO)[C@@H](O[C@@H]3O[C@H](CO)[C@@H](O)[C@H](O)[C@H]3O)[C@H](O)[C@H]2O)C2=C1C=CC=C2)C(=O)[O-]
- a non glucosylated D-glucose acceptor (MNXM96067; metacycM:Non-Glucosylated-Glucose-Acceptors), H4O*, charge 0, SMILES [H]O[*]([H])([H])[H]
EC numbers: 2.4.1.-

The same reaction in each source database:
- ModelSEED rxn25373 (RXN-9102.c): OxIAA-Asp-N-Glc + Glucosylated-Glucose-Acceptors = OxIAA-Asp-N-Glc-Glc + Non-Glucosylated-Glucose-Acceptors
